Regulon: FadP regulon
Species: Variovorax paradoxus S110
Database: RegPrecise 3
Biological process: Fatty acid degradation
Regulator family: TetR
Regulator locus tag: Vapar_0809
Regulog: FadP - Comamonadaceae
Regulator type: Transcription factor
Size: 19 genes in 4 operons
Method: comparative genomics reconstruction; positions are relative to the first gene's start codon

Regulated operons:
Operon etfB-etfA-acdH2-Vapar_3371
  Site: AAGCACGGTCGTTCTT at -131 (score 5.1)
  etfB (Vapar_3374): Electron transfer flavoprotein, beta subunit
  etfA (Vapar_3373): Electron transfer flavoprotein, alpha subunit
  acdH2 (Vapar_3372): Acyl-CoA dehydrogenase (EC 1.3.99.3)
  Vapar_3371: Dioxygenases related to 2-nitropropane dioxygenase
Operon Vapar_0572
  Site: TCGAACGATCGTTCGC at -32 (score 5.5)
  Vapar_0572: FIG026291: Hypothetical periplasmic protein
Operon acdQ-acdP
  Site: CAGCACGACCGTGCTA at -87 (score 5.2)
  acdQ (Vapar_1274): Acyl-CoA dehydrogenase, long-chain specific, mitochondrial precursor (EC 1.3.99.13)
  acdP (Vapar_1273): Acyl-CoA dehydrogenase family protein
Operon fadP-acdH-Vapar_0811-acdB-Vapar_0813-acdA-Vapar_0815-Vapar_0816-Vapar_0817-Vapar_0818-Vapar_0819-echH
  Site: TAGAACGACCGTTCGT at -36 (score 5.7)
  fadP (Vapar_0809): Predicted transcriptional regulator for fatty acid degradation FadP, TetR family
  acdH (Vapar_0810): Acyl-CoA dehydrogenase (EC 1.3.99.3)
  Vapar_0811: hypothetical protein
  acdB (Vapar_0812): Enoyl-CoA hydratase (EC 4.2.1.17) / 3,2-trans-enoyl-CoA isomerase (EC 5.3.3.8) / 3-hydroxyacyl-CoA dehydrogenase (EC 1.1.1.35)
  Vapar_0813: protein of unknown function DUF559
  acdA (Vapar_0814): 3-ketoacyl-CoA thiolase (EC 2.3.1.16) @ Acetyl-CoA acetyltransferase (EC 2.3.1.9)
  Vapar_0815: alpha/beta hydrolase-like
  Vapar_0816: TesB-like acyl-CoA thioesterase 2
  Vapar_0817: short-chain dehydrogenase/reductase SDR
  Vapar_0818: hypothetical protein
  Vapar_0819: DSBA oxidoreductase
  echH (Vapar_0820): Enoyl-CoA hydratase (EC 4.2.1.17)
